Effectors interfering with SA-dependent signaling and gene regulation
Microbial effectors target multiple steps in the salicylic acid production and signaling pathway. Shigeyuki Tanaka, et al. Front Plant Sci. 2015;6:349. PMC4436567, FIGURE 2

Effectors interfering with SA-dependent signaling and gene regulation. In this signaling scheme, we restrict the presentation to plant components targeted by virulence effectors. NPR1 is a central regulator in SA-dependent signaling pathway, triggering the expression of pathogenesis-related (PR) genes in the nucleus (gray) together with the TGA2 transcription factor. SA induces monomerization of cytosolic NPR1 oligomers with the help of thioredoxin TRX-h5. The mycotoxin effector victorin of C. victoriae can inhibit NPR1 through binding to TRX-h5 without causing disease. However, in LOV1 expressing plants victorin activates LOV1 with the consequence of cell death which is prerequisite for disease by this necrotrophic pathogen. P. syringae effector SylA and X. campestris effector XopJ act as proteasome inhibitors to suppress turnover of NPR1 and interrupt SA dependent defenses. HaRxL44 interacts with MED19a, leading to proteasomal degradation of MED19a. Oomycete RxLR effectors HaRxL96, PsAvh163, and HaRxL62, as well as a bacterial effector PopS, inhibit the expression of SA marker gene PR-1 most likely indirectly. In the lower part a pathogen hypha is indicated in light pink. This hypha is surrounded by the apoplast shown enlarged here (light gray) encased by the plant plasma membrane (green). Effectors AVR2, EPIC1, EPIC2B, and Pit2 are secreted to the apoplastic space where they inhibit plant proteases PIP1, RCR3, CP1A, CP2, and XCP2 all induced by SA. Fungal and oomycete effectors are indicated by pink ovals and bacterial effectors are indicated in dark yellow. Plant components are indicated by green squares. Solid arrows represent direct activation, dotted arrows indicate indirect activation and blunt ended arrows indicate inhibition (for details, see text).

Automatic matches of the figure's words to Homo sapiens gene names (unchecked): NPR1, MED19, EPIC1
